lupeol
Homo sapiens, Comparative Toxicogenomics Database, MeSH C010480

Lupeol results in increased expression of protein:
- BAX, CASP3, CASP8, CASP9 (PMID 30506710)
- CDH1 (PMID 31112703)
- PTEN (PMID 20979057)

Lupeol results in increased expression of mRNA:
- BAX, CASP3, CASP8, CASP9 (PMID 30506710)
- CDH1 (PMID 31112703)

Lupeol results in decreased expression of mRNA:
- IL10, IL1B, IL6, TNF (PMID 31112703)
- BCL2 (PMID 30506710)

Lupeol results in decreased expression of protein:
- BCL2 (PMID 30506710)

Interactions in context:
- lupeol inhibits the reaction [mancozeb results in increased expression of BAX mRNA] (PMID 27235710)
- lupeol inhibits the reaction [mancozeb results in decreased expression of BCL2 mRNA] (PMID 27235710)
- lupeol inhibits the reaction [mancozeb results in decreased activity of CAT protein] (PMID 27235710)
- lupeol inhibits the reaction [mancozeb results in increased expression of CDKN1A mRNA] (PMID 27235710)
- lupeol results in decreased localization of and results in decreased activity of CTNNB1 protein (PMID 20732907)
- lupeol inhibits the reaction [mancozeb results in increased expression of GADD45A mRNA] (PMID 27235710)
- lupeol inhibits the reaction [mancozeb results in increased expression of MDM2 mRNA] (PMID 27235710)
- lupeol inhibits the reaction [mancozeb results in decreased expression of OGG1 mRNA] (PMID 27235710)
- PTEN protein results in increased susceptibility to lupeol (PMID 20979057)
- lupeol inhibits the reaction [mancozeb results in increased expression of PTGES mRNA] (PMID 27235710)
- lupeol inhibits the reaction [mancozeb affects the localization of RELA protein] (PMID 27235710)
- lupeol inhibits the reaction [mancozeb results in increased expression of TP53 mRNA] (PMID 27235710)
- lupeol inhibits the reaction [mancozeb results in decreased expression of XRCC1 mRNA] (PMID 27235710)

Effects on cell and tissue processes:
- lupeol results in decreased cell growth, in Colon, Cell Line, Tumor (PMID 29436100)
- lupeol results in decreased cell population proliferation, in Prostate, Cell Line, Tumor (PMID 31112703)
- lupeol results in decreased cellular metabolic process, in Prostate, Cell Line, Tumor (PMID 31112703)
- lupeol results in decreased cellular metabolic process, in THP-1 Cells (PMID 31112703)
- lupeol results in increased chromosome condensation, in Prostate, Cell Line, Tumor, Cell Nucleus (PMID 31112703)
- lupeol results in increased chromosome condensation, in Keratinocytes, Cell Line, Cell Nucleus (PMID 31112703)
- lupeol results in decreased DNA-methyltransferase activity, in Prostate, Cell Line, Tumor (PMID 31112703)
- lupeol results in decreased histone deacetylase activity, in Prostate, Cell Line, Tumor (PMID 31112703)
- lupeol inhibits the reaction [mancozeb results in increased lipid oxidation], in Lymphocytes, Cells, Cultured (PMID 27235710)
- lupeol inhibits the reaction [[mancozeb results in increased lipid oxidation] which results in increased abundance of Thiobarbituric Acid Reactive Substances], in Lymphocytes, Cells, Cultured (PMID 27235710)
- lupeol results in increased negative regulation of cell population proliferation, in Liver, Hepatocytes, Cell Line, Tumor (PMID 30506710)
- lupeol results in increased negative regulation of ERK1 and ERK2 cascade, in Liver, Hepatocytes, Cell Line, Tumor (PMID 30506710)
- lupeol inhibits the reaction [mancozeb results in increased positive regulation of apoptotic process], in Lymphocytes, Cells, Cultured (PMID 27235710)
- lupeol results in increased positive regulation of apoptotic process, in Liver, Hepatocytes, Cell Line, Tumor (PMID 30506710)
- lupeol results in decreased positive regulation of cell population proliferation, in Lymphocytes, Cells, Cultured (PMID 27235710)
- lupeol results in increased positive regulation of JNK cascade, in Liver, Hepatocytes, Cell Line, Tumor (PMID 30506710)
- lupeol inhibits the reaction [mancozeb results in decreased positive regulation of mitotic cell cycle phase transition], in Lymphocytes, Cells, Cultured (PMID 27235710)
- lupeol inhibits the reaction [mancozeb results in increased positive regulation of NIK/NF-kappaB signaling], in Lymphocytes, Cells, Cultured (PMID 27235710)
- lupeol inhibits the reaction [[mancozeb results in increased positive regulation of NIK/NF-kappaB signaling] which affects the localization of RELA protein], in Lymphocytes, Cells, Cultured (PMID 27235710)
- lupeol results in increased positive regulation of p38MAPK cascade, in Liver, Hepatocytes, Cell Line, Tumor (PMID 30506710)
- lupeol inhibits the reaction [mancozeb results in increased positive regulation of reactive oxygen species biosynthetic process], in Lymphocytes, Cells, Cultured (PMID 27235710)
- lupeol results in increased positive regulation of reactive oxygen species biosynthetic process, in Liver, Hepatocytes, Cell Line, Tumor (PMID 30506710)
- lupeol inhibits the reaction [mancozeb results in decreased positive regulation of superoxide dismutase activity], in Lymphocytes, Cells, Cultured (PMID 27235710)
- lupeol results in decreased wound healing, spreading of cells, in Prostate, Cell Line, Tumor (PMID 31112703)
